COPZ1: pathway-derived functional interactions
Reactome functional interaction network. Organism: Homo sapiens.

- COPZ1 is functionally linked, without direction, to [same complex, shared input] ACTR10, ACTR1A, ANK1, ANK2, ANK3, ARF4, ARFGAP1, ARFGAP2, ARFGAP3, BET1, BET1L, BNIP1, CAPZA1, CAPZA2, CAPZA3, CAPZB, CD55, CD59, CENPE, COG1, COG2, COG3, COG4, COG5, COG6, COG7, COG8, DCTN1, DCTN2, DCTN3, DCTN4, DCTN5, DCTN6, DYNC1H1, DYNC1I1, DYNC1I2, DYNC1LI1, DYNC1LI2, DYNLL1, DYNLL2, FOLR1, GBF1, GOLGA2, GOLGB1, GORASP1, GOSR1, GOSR2, INS, KDELR1, KDELR2, KDELR3, KIF11, KIF15, KIF18A, KIF22, KIF23, KIF26A, KIF2A, KIF2B, KIF2C, KIF3A, KIF3B, KIF3C, KIF4A, KIF4B, KIF5A, KIFAP3, KLC1, KLC2, NBAS, RAB1B, RACGAP1, RINT1, SEC22B, SPTA1, SPTAN1, SPTB, SPTBN1, SPTBN2, SPTBN4, SPTBN5, STX18, STX5, SURF4, TMED10, TMED2, TMED3, TMED7, TMED9, TMEM115, USE1, USO1, YKT6, ZW10.
- COPZ1 is functionally linked, without direction, to [same complex] ARCN1, COPA, COPB1, COPB2, COPE, COPG1, COPG2.